Text mining of the figure suggests these Mus musculus genes: oh, H7, Cyp26a1, H3, H8, H2

Caption: Proposed phase I and II biotransformation pathway for N-(4-hydroxyphenyl)retinamide (4-HPR). Potential pathways for the interconversion of one metabolite into another, that is, the conversion of N-(4-methoxyphenyl)retinamide (4-MPR) to 4-oxo-N-(4-hydroxyphenyl)retinamide (4-oxo-4-HPR), have been omitted due to the very low/no conversion kinetic parameters observed in HLM and MLM.
Paper: Fenretinide metabolism in humans and mice: utilizing pharmacological modulation of its metabolic pathway to increase systemic exposure. Jason P Cooper, et al. Br J Pharmacol. 2011 Jul;163(6):1263-1275. PMC3144539, F5
Pathway figure: Proposed phase I and II biotransformation pathway for N-(4-hydroxyphenyl)retinamide (4-HPR)
